Schematic drawing illustrating possible role of Eps8 in coordinating apical ES disassembly and BTB restructuring
Epidermal growth factor receptor pathway substrate 8 (Eps8) is a novel regulator of cell adhesion and the blood-testis barrier integrity in the seminiferous epithelium. Pearl P. Y. Lie, et al. FASEB J. 2009 Aug;23(8):2555-2567. PMC2717761, F7

Schematic drawing illustrating possible role of Eps8 in coordinating apical ES disassembly and BTB restructuring. Left panel: seminiferous epithelium of adult rat testes at a relatively static state, with intact cell junctions at the apical ES and the BTB, such as stages I–VII and X–XIV of the seminiferous epithelial cycle. Actin filaments at the apical ES and the basal ES/TJ at the BTB are tightly packed to provide robust support for the junction complexes. The presence of Eps8 plausibly contributes to the maintenance of F-actin organization, such as via its actin bundling capability. Right panel: a restructuring seminiferous epithelium where apical ES disassembly and BTB “restructuring/opening” take place simultaneously, such as at stages VIII–IX of the epithelial cycle. At the BTB, down-regulation of Eps8 promotes the internalization of occludin-based TJ complexes, thereby destabilizing the BTB to facilitate the transit of primary preleptotene spermatocytes. Concomitantly, the disruption of the apical ES before elongated spermatid disengagement at spermiation is also promoted by a reduced Eps8 steady-state level. In addition, the status of the junction integrity at the apical ES and/or BTB is known to be regulated, at least in part, by the relative contribution of androgens (e.g., testosterone) and estrogens (e.g., estradiol-17β) . Much work is needed in future studies to examine the role of these sex hormones on Eps8 and other actin regulatory proteins. Junctional complex proteins at the Sertoli cell-elongating/elongated spermatid interface (i.e., apical ES) are α6β1-integrin-laminin-333, nectins-afadins, and cadherins/catenins. Sy, primary preleptotene spermatocyte; Sd, elongating/elongated spermatid; ER, cisternae of endoplasmic reticulum.
